Regulator: AGPAT4
Type: protein
Organism: Homo sapiens
Identifier: Q9NRZ5
Protein name: 1-acyl-sn-glycerol-3-phosphate acyltransferase delta

Targets:
1. AGPAT4 up-regulates phosphatidic acid (small molecule) by chemical modification. PMID 21173190
2. AGPAT4 down-regulates the quantity of 1-acyl-sn-glycerol 3-phosphate(2-) (small molecule) by chemical modification. PMID 21173190